Curated chemical-gene interactions, Comparative Toxicogenomics Database
Organism: Oncorhynchus mykiss

The compound results in increased expression of mRNA:
- RHAG (PMID 18840656)

Compound: Carbon Dioxide (MeSH D002245)
